SynGO synapse annotation of Sdcbp
Organism: Rattus norvegicus
Type: Gene Ontology causal activity model
Rationale: Fig3B: Homogenates of brainstem and spinal cord were fractionated and stained with antibodies directed against syntenin-1, PSD-95, and synaptophysin. Syntenin1 was found in the crude synaptosome fraction (P2) and present in the synaptic membrane (LP1) and synaptic vesicle (LP2) fractions. Fig6A-B: GST-syntenin1 pull-down reveals differently sized syntaxin 1A complexes (arrows) in rat brain extract. Boiling of the samples and Western analysis with different antibodies shows that the three components of the SNARE complex, syntaxin 1A, SNAP25, and synaptobrevin-2, all co-precipitate with GST-syntenin-1 from the brain extract indicating a presynaptic localization. Figure 3: The antibody specificity was tested by Western blot from brain lysates that recognised the calculate MW (~36 kDa) of syntenin1.. Experimental description: Subcellular fractions of adult rat brainstem and spinal cord were prepared as described by Li et al. (1996). Species of the rat wasn't mentioned in the paper. Polyclonal antibodies against rat syntenin-1 (1:500) is described in Koroll et al., 2001.
Gene products: Sdcbp

Annotated activities:
1. activity of Sdcbp [PMID 15276154]
   occurs in: presynapse (part of brainstem) [PMID 15276154]

2. activity of Sdcbp [PMID 15276154]
   occurs in: presynapse (part of spinal cord) [PMID 15276154]